Reaction: dTDP-2,6-dideoxy-D-kanosamine <=> dTDP-D-angolosamine
KEGG reaction R08929

## Equation
dTDP-2,6-dideoxy-D-kanosamine <=> dTDP-D-angolosamine

## Compounds
* dTDP-2,6-dideoxy-D-kanosamine (C18030, C16H27N3O13P2)
* dTDP-D-angolosamine (C18031, C18H31N3O13P2)

## Substrate-product pairs
* dTDP-2,6-dideoxy-D-kanosamine / dTDP-D-angolosamine (RC01515)

## Pathways
* Polyketide sugar unit biosynthesis (map00523)
* Metabolic pathways (map01100)
* Biosynthesis of secondary metabolites (map01110)
* Biosynthesis of nucleotide sugars (map01250)

## Modules
* dTDP-D-angolosamine biosynthesis (M00803)

## Orthologs
* N,N-dimethyltransferase (angMI, K13332)

## Comment
* N-methyltransferase
* incomplete reaction (unidentified methyl-donors, possibly SAM)
* possibly two-step reaction
